A compound

## Properties
Formula: C12H8Cl6O
Exact mass: 377.8706
Mol weight: 380.90

## Classification
Endocrine disrupting compounds > Pesticides and herbicides > Organochlorine pesticides
Pesticides > Obsolete pesticides > Insecticides > Organochlorine insecticides

The compound described above: Dieldrin
KEGG compound C13718

## Cross-references
CAS: 60-57-1
PubChem: 586307
ChEBI: 34696
J-GLOBAL: J236.021G
